Kinetic measurements of one enzymatic reaction
Geobacillus stearothermophilus: geranylgeranyl diphosphate synthase (EC 2.5.1.29), Q08291. Source: Conversion from farnesyl diphosphate synthase to geranylgeranyl diphosphate synthase by random chemical mutagenesis (PMID 8626566).
  - forward direction
  values for mutant Y81H/L275S, pH 8.5, 55.0 °C: Km(Dimethylallyl diphosphate) 0.000341 M, Km(Isopentenyl diphosphate) 0.000265 M
  values for mutant Y81H/P239R/A265T, pH 8.5, 55.0 °C: Km(Dimethylallyl diphosphate) 0.000179 M, Km(Isopentenyl diphosphate) 2.79e-05 M

Reaction: Dimethylallyl diphosphate + 3 Isopentenyl diphosphate <-> 3 Diphosphate + Geranylgeranyl diphosphate (SABIO-RK)
MetaNetX Reaction: MNXR132232